Curated chemical-gene interactions, Comparative Toxicogenomics Database
Organism: Mus musculus

The compound results in increased expression of mRNA:
- Cyp2b10, Cyp2b9 (PMID 7771797)

Compound: Cyproterone (MeSH D003534)
